VPS4, AAA family ATPase VPS4 (Saccharomyces cerevisiae S288c)
============================================================

Lipid-related gene in the LIPID MAPS Proteome Database (LMP007206). Gene ID 856303. UniProt P52917.

Synonyms: CSC1; DID6; END13; GRD13; VPL4; VPT10
Function: Involved in the transport of biosynthetic membrane proteins from the prevacuolar/endosomal compartment to the vacuole. Required for multivesicular body (MVB) protein sorting. Catalyzes the ATP-dependent dissociation of class E VPS proteins from endosomal membranes, such as the disassembly of the ESCRT-III complex. {ECO:0000269 PubMed:11329380, ECO:0000269 PubMed:9155008, ECO:0000269 PubMed:9606181}.
Similarity: Belongs to the AAA ATPase family
Similarity: Belongs to the AAA ATPase family. {ECO:0000305}.
Similarity: Contains 1 MIT domain
Similarity: Contains 1 MIT domain. {ECO:0000305}.
Subcellular Location: Endosome membrane {ECO:0000250}; Peripheral membrane protein {ECO:0000250}.
Subcellular Location: Endosome membrane ; Peripheral membrane protein .
Subunit: Monomer or homodimer (in nucleotide-free form). Decamer, dodecamer or tetradecamer of two stacked respective homooligomeric rings (when bound to ATP); the dodecameric form seems to be predominant. Interacts with VPS20. Interacts with VTA1; the interaction requires the dimeric structure of VTA1; 6 homodimers of VTA1 appear to associate with the dodecameric VSP4 complex. Interacts with DID2. Interacts with DID4. Interacts with IST1; IST1 competes with VTA1 for binding with VPS4. {ECO:0000269 PubMed:12953057, ECO:0000269 PubMed:15086794, ECO:0000269 PubMed:16505166, ECO:0000269 PubMed:16601096, ECO:0000269 PubMed:17130288, ECO:0000269 PubMed:17928861, ECO:0000269 PubMed:17949747, ECO:0000269 PubMed:18032584, ECO:0000269 PubMed:18280501, ECO:0000269 PubMed:9606181}.
KEGG pathways: Endocytosis
GO function: ATPase activity (IDA); ATP binding (IDA); protein homodimerization activity (IDA)
GO process: ATP catabolic process (IDA); intralumenal vesicle formation (IMP); late endosome to vacuole transport (IMP); late endosome to vacuole transport via multivesicular body sorting pathway (IMP); protein homooligomerization (IDA); protein retention in Golgi apparatus (IMP); protein transport (IEA); sterol metabolic process (IMP)
GO component: endosome (IDA); endosome membrane (IMP); membrane (IDA)
Domains: AAA+ ATPase domain; ATPase, AAA-type, conserved site; ATPase, AAA-type, core; MIT; P-loop containing nucleoside triphosphate hydrolase; Vps4_C